A KEGG ortholog group

Reactions catalysed
  Uracil + D-Ribose 5-phosphate <=> Pseudouridine 5'-phosphate + H2O (R01055)
  ATP + Pseudouridine <=> ADP + Pseudouridine 5'-phosphate (R03315)

Pathways
  Pyrimidine metabolism (map00240)
  Metabolic pathways (map01100)

Functional classification
  Enzymes > 2. Transferases > 2.7  Transferring phosphorus-containing groups > 2.7.1  Phosphotransferases with an alcohol group as acceptor > 2.7.1.83  pseudouridine kinase
  Enzymes > 4. Lyases > 4.2  Carbon-oxygen lyases > 4.2.1  Hydro-lyases > 4.2.1.70  pseudouridylate synthase

This ortholog is pseudouridylate synthase / pseudouridine kinase.
KEGG ortholog K16330
EC: 4.2.1.70, 2.7.1.83

Genes in model organisms
  Drosophila melanogaster (fruit fly): CG2794
  Caenorhabditis elegans (nematode): T24C12.3
  Danio rerio (zebrafish): zgc:136858
  Schizosaccharomyces pombe (fission yeast): SPOM_SPBC1861.05

Cross-references
  COG: COG2313 COG0524
  GO: 0004730 0050225
